MNXR160360: Delta-6 desaturase (18:2(9Z,12Z)/18:4(6Z,9Z,12Z,15Z))(PC sn-2)

Reaction: Phosphatidylcholine(18:2(9Z,12Z)/18:3(9Z,12Z,15Z)) + 2 NADH + 2 Ferricytochrome b5 + O2 = Phosphatidylcholine(18:2(9Z,12Z)/18:4(6Z,9Z,12Z,15Z)) + 2 Ferrocytochrome b5 + 2 NAD(+) + 2 H2O
Not balanced or not checked.

The same reaction in each source database:
- BiGG PCD6DS_LNA_STA_sn2_c (Delta-6 desaturase (18:2(9Z,12Z)/18:4(6Z,9Z,12Z,15Z))(PC sn-2)): 2 H2O H2O + 2 Nicotinamide adenine dinucleotide + 2 Ferrocytochrome b5 + Phosphatidylcholine(18:2(9Z,12Z)/18:4(6Z,9Z,12Z,15Z)) = 2 Nicotinamide adenine dinucleotide - reduced + O2 O2 + 2 Ferricytochrome b5 + Phosphatidylcholine(18:2(9Z,12Z)/18:3(9Z,12Z,15Z))
